Organism: Bos taurus
Type: enzyme
EC: 3.6.1.12
General function: Involved in dCTP diphosphatase activity
Specific function: Hydrolyzes deoxynucleoside triphosphates (dNTPs) to the corresponding nucleoside monophosphates. Has a strong preference for dCTP and its analogs including 5-iodo-dCTP and 5-methyl-dCTP for which it may even have a higher efficiency. May protect DNA or RNA against the incorporation of these genotoxic nucleotide analogs through their catabolism.

Associated metabolites:
Pyrophosphate; dCTP; dCMP

Protein: dCTP pyrophosphatase 1 (gene DCTPP1, UniProt Q32KY6, BMDBP00613)